Organism: Homo sapiens
Source: miRTarBase
Content: experimentally tested microRNA to target interactions; genes are those of the organism named

Weak evidence from HITS-CLIP, PMID 19536157 (4):
BEST3 UCHL3 PIGG RAB3C

Weak evidence from HITS-CLIP, PMID 23313552 (3):
CPEB4, CHCHD4, TRIOBP

Weak evidence from HITS-CLIP, PMID 23824327 (8):
- TBC1D22A (TBC1 domain family member 22A)
- KLRD1 (killer cell lectin like receptor D1)
- RRAGC (Ras related GTP binding C)
- MRNIP (MRN complex interacting protein)
- ERAP2 (endoplasmic reticulum aminopeptidase 2)
- GJD3 (gap junction protein delta 3)
- HSPA14 (heat shock protein family A (Hsp70) member 14)
- ZNF417 (zinc finger protein 417)

Weak evidence from PAR-CLIP, PMID 20371350 (3):
IGFBP5, TTC33, ZNF267

Weak evidence from PAR-CLIP, PMID 21572407 (3):
- CFL2 (cofilin 2)
- MAN2A1 (mannosidase alpha class 2A member 1)
- C18orf32 (chromosome 18 open reading frame 32)

Weak evidence from PAR-CLIP, PMID 22012620 (4):
- CCR2 (C-C motif chemokine receptor 2)
- CCSER2 (coiled-coil serine rich protein 2)
- IYD (iodotyrosine deiodinase)
- TAB1 (TGF-beta activated kinase 1 (MAP3K7) binding protein 1)

Weak evidence from PAR-CLIP, PMID 22100165 (1):
- KCNJ10 (potassium inwardly rectifying channel subfamily J member 10)

Weak evidence from PAR-CLIP, PMID 23446348 (7):
C15orf40, MON1B, NOM1, NPFFR1, RSL1D1, ST13, STAMBPL1

Weak evidence from PAR-CLIP, PMID 23592263 (2):
- LRPPRC (leucine rich pentatricopeptide repeat containing)
- POLR2D (RNA polymerase II subunit D)

Weak evidence from PAR-CLIP, PMID 27292025 (1):
- SCO1 (synthesis of cytochrome C oxidase 1)

microRNA: hsa-miR-4633-5p
